MNXR175617: 3-hydroxybutyryl-CoA epimerase

Reaction: D-3-HYDROXYACYL-COA (MNXM507454) = a 4-saturated-(3S)-3-hydroxyacyl-CoA (MNXM729188)
Not balanced or not checked.
EC numbers: 5.1.2.3 (3-hydroxybutyryl-CoA epimerase)

The same reaction in each source database:
- ModelSEED rxn20483 (3-hydroxybutyryl-CoA epimerase; OHBUTYRYL-COA-EPIM-RXN.c): D-3-HYDROXYACYL-COA = L-3-HYDROXYACYL-COA
- ModelSEED rxn20486 (3-hydroxybutyryl-CoA epimerase; OHBUTYRYL-COA-EPIM-RXN.x): D-3-HYDROXYACYL-COA = L-3-HYDROXYACYL-COA
